Regulated entity: PAK4
Type: protein
Organism: Homo sapiens
Identifier: O96013
Protein name: Serine/threonine-protein kinase PAK 4

Curated causal relations that act on it:
PAK4 (Serine/threonine-protein kinase PAK 4) up-regulates the activity of PAK4 by phosphorylation at Ser474 (KEVPRRKsLVGTPYW).
  Evidence (PMID 11668177; Mus musculus, NIH-3T3 cell): Here we demonstrate that PAK4 is frequently overexpressed in human tumor cell lines of various tissue origins. We also have identified serine (Ser-474) as the likely autophosphorylation site in the kinase domain of PAK4 in vivo. Mutation of this serine to glutamic acid (S474E) results in constitutive activation of the kinase.

PAK4 (Serine/threonine-protein kinase PAK 4) up-regulates PAK4 by phosphorylation at Ser474 (KEVPRRKsLVGTPYW).
  Evidence (PMID 20926745; Homo sapiens): Intracellular localization;enzymatic activity, induced;cell growth, altered;

PRKD1 (Serine/threonine-protein kinase D1) up-regulates the activity of PAK4 by phosphorylation at Ser474 (KEVPRRKsLVGTPYW).
  Evidence (PMID 24840177): When PKD3 was knocked-down using isoform-specific shRNA (PKD3-shRNA), PAK4 activity (judged by its phosphorylation status at the activation loop using the pS474-PAK4 antibody) was decreased

PRKD3 (Serine/threonine-protein kinase D3) up-regulates the activity of PAK4 by phosphorylation at Ser474 (KEVPRRKsLVGTPYW).
  Evidence (PMID 23841590): PAK4 activity is regulated by an autoinhibitory domain that is released upon RhoGTPase binding as well as phosphorylation at Ser474 in the activation loop of the kinase domain. In the present study, we add another level of complexity to PAK4 regulation by showing that phosphorylation at Ser99 is required for its targeting to the leading edge. This phosphorylation is mediated by PKD1 (protein kinase D1)